Relations of Homo sapiens BOK in Comparative Toxicogenomics Database, through Pathway Commons
Pathway Commons computed the links between genes from records about chemicals. Many just mean that two genes share a chemical or a treatment in the cited papers.

BOK has its expression controlled by NOG [PMID 27188386]; PIK3CA [PMID 20453058].
BOK is affected by 17beta-estradiol [PMID 23373633]; 2,2',4,4'-Tetrabromodiphenyl ether [PMID 27589474]; 2,3,7,8-tetrachlorodibenzodioxine [PMID 15972635, 20106945, 21632981, 33387578, 34747641]; Aflatoxin B2 alpha [PMID 30157460]; Arsenic [PMID 19962721]; CGP 52608 [PMID 28238834]; N-methyl-4-phenylpyridinium [PMID 24810058]; Resveratrol [PMID 15767336]; S-(1,2-dichlorovinyl)-L-cysteine [PMID 35811015]; aflatoxin B1 [PMID 27153756, 30157460]; aristolochic acid A [PMID 33212167]; atrazine [PMID 22378314]; benzo[a]pyrene [PMID 27901495, 30157460]; benzo[e]pyrene [PMID 30157460]; bisphenol A [PMID 21277958, 30903817, 31601247, 33376534]; buprofezin [PMID 36287832]; cadmium atom [PMID 24376830, 33559965]; cadmium dichloride [PMID 26472689]; carbamazepine [PMID 25979313]; cobalt dichloride [PMID 19320972, 24386269]; copper(II) sulfate [PMID 19549813]; cyclosporin A [PMID 20106945, 25562108]; diepoxybutane [PMID 29792945]; dorsomorphin [PMID 27188386]; epichlorohydrin [PMID 29792945].
BOK is affected by folic acid [PMID 21867686]; hydrogen peroxide [PMID 20044591]; methapyrilene [PMID 30157460]; paracetamol [PMID 21420995, 22230336, 33387578]; phenylmercury acetate [PMID 26272509, 27188386]; propylparaben [PMID 24481588]; thimerosal [PMID 27188386]; trichostatin A [PMID 24935251]; urethane [PMID 28818685]; valproic acid [PMID 17963808, 20546886, 23179753, 25979313, 26272509, 27188386 and 2 more]; vorinostat [PMID 27188386].
BOK is in a complex with RORA.